Pathway: UMP biosynthesis via salvage pathway
Organism: Francisella tularensis subsp. tularensis (strain WY96-3418)

Class: Pyrimidine metabolism

Sub-pathway: UMP from uracil
Step 1 of 1: Uracil phosphoribosyltransferase, gene upp (FTW_1524), UniProt A4IZ90, EC 2.4.2.9
  UMP + diphosphate = 5-phospho-alpha-D-ribose 1-diphosphate + uracil [RHEA:13017]
  Cofactors: Mg(2+)
  Regulation: Allosterically activated by GTP.
  Function: Catalyzes the conversion of uracil and 5-phospho-alpha-D-ribose 1-diphosphate (PRPP) to UMP and diphosphate.
  Evidence for the pathway: by sequence model
